R-loop-mediated antitumor immunity
R-loops: a key driver of inflammatory responses in cancer. Seo Yun Lee, et al. Exp Mol Med. 2025 Jul;57(7). PMC12322051, F2

R-loops trigger antitumor innate immune responses through type I IFN signaling pathways. Top: activation of type I IFN signaling by R-loops. In the nucleus, accumulated R-loops lead to the release of RNA–DNA hybrids into the cytosol, which are recognized by various immune sensors including cGAS, TLR3 and NLRP3. These signals activate the cGAS–STING pathway and cascade downstream signaling through IRFs and NF-kB transcription factors. Bottom: the resulting IFN production promotes antitumor immunity by activating CD8+ and CD4+ T cells, and dendritic cells, ultimately enhancing the R-loop-driven immune responses

Automatic matches of the figure's words to Homo sapiens gene names (unchecked): IFNAR1, IFNAR2, JAK1, TYK2, IRF9, CGAS, NLRP3, TLR3
